Slc39a12 (MGI:MGI:2139274)
GO-CAM causal activity model. Organism: Mus musculus.

Annotated activities:
- Slc39a12 acts causally upstream of or within zinc ion import across plasma membrane [direct assay: PMID 23716681]
- Slc39a12 acts causally upstream of or within regulation of microtubule polymerization [mutant phenotype: PMID 23716681]
- Slc39a12 acts causally upstream of or within regulation of neuron projection development [mutant phenotype: PMID 23716681]
- Slc39a12 acts causally upstream of or within signal transduction [direct assay: PMID 23716681]
- Slc39a12 has zinc ion transmembrane transporter activity [direct assay: PMID 23716681]
Other statements:
- Slc39a12 (located in perinuclear region of cytoplasm) [direct assay: PMID 23716681]
- Slc39a12 (located in plasma membrane) [direct assay: PMID 23716681]